Organism: Homo sapiens

Receptors in cell-cell communication lists:
- CRHR2 (Corticotropin-releasing hormone receptor 2): listed by Baccin 2019 (via LIANA), CellChatDB (via LIANA), CellChatDB v2, CellPhoneDB (via LIANA), CellPhoneDB v5, CellTalkDB, Cellinker (via LIANA), ConnectomeDB2025, Guide to Pharmacology (via LIANA), LIANA consensus, LRdb, NicheNet v1, NicheNet v2, OmniPath ligrecextra, Pavlicev 2017, Qiao 2014, Ramilowski 2015, connectomeDB2020, iTALK; [this ligand] signalling; secreted signaling; KEGG: hsa04080; Signaling by Urocortin/Urotensin; ligand-receptor; secreted ligand; literature supported; stimulation; PMID 15450949, 10816663, 11123370, 8612563, 9423932, 11416224, 32004470, 36335102
- CRHR1 (Corticotropin-releasing hormone receptor 1): listed by Baccin 2019 (via LIANA), CellChatDB (via LIANA), CellChatDB v2, CellPhoneDB v5, CellTalkDB, Cellinker (via LIANA), ConnectomeDB2025, Guide to Pharmacology (via LIANA), LIANA consensus, LRdb, NicheNet v1, NicheNet v2, OmniPath ligrecextra, Pavlicev 2017, Qiao 2014, Ramilowski 2015, connectomeDB2020, iTALK; [this ligand] signalling; secreted signaling; KEGG: hsa04080; Signaling by Urocortin/Urotensin; ligand-receptor; secreted ligand; literature supported; stimulation; PMID 11416224, 15450949, 11123370, 8612563, 9423932, 32004470
- LINC02210-CRHR1: listed by NicheNet v2

Ligand: UCN
Protein name: Urocortin